Organism: Pseudomonas aeruginosa PAO1
Location: Cytoplasmic
General function: protein secretion by the type III secretion system, secretion, proton transport, ATP metabolic process, ATP biosynthetic process, obsolete ATP catabolic process, biosynthetic process
Specific function: ATP binding, ATPase activity

Reactions:
ATP + H+[cytosol] + H2O <=> ADP + phosphate + H+[periplasm]
ATP + H +[cytosol] + H 2O <=> ADP + phosphate + H +[periplasm]

Gene Ontology:
Component: cytoplasm
Function: ATP binding; ATPase activity
Process: protein secretion by the type III secretion system; secretion; proton transport; ATP metabolic process; ATP biosynthetic process; obsolete ATP catabolic process; biosynthetic process

Protein: ATP synthase in type III secretion system (PA1697); also called pscN